C1b-C4a:*-*:C5a+O1a-C1c+O4a; C5a-C1c:*-*:C1b+C6a+O5a-C4a+C6a+O1a
KEGG reaction class RC00511 (atom-type changes at the reaction centre, the different atoms and the matched atoms)

Substrate-product pairs
  Hydroxypyruvate / 2-Hydroxy-3-oxopropanoate

Reactions
  Hydroxypyruvate <=> 2-Hydroxy-3-oxopropanoate (R01394)

Pathways
  Glyoxylate and dicarboxylate metabolism (rn00630)
  Metabolic pathways (rn01100)

Orthologs
  hydroxypyruvate isomerase [EC:5.3.1.22] (K01816)
